Possible Homo sapiens genes, matched automatically to the figure's text: TLR4, POU2F1, NLRP3, CASP1, ACSL4, GPX4

Caption: Bacteria-derived OMVs assist neutrophils in hitching a ride to boost IS therapy. (A) Diagram of OMV@PGZ nanoparticles for targeted IS treatment (OMV extracted by differential centrifugation, PGZ loaded via electroporation; TLR-mediated neutrophil targeting to lesions, dual-pathway inhibition of NLRP3 inflammasome and ferroptosis). Reprinted with the permission from Ref. 269. Copyright © 2023 Wiley
Paper: Extracellular vesicles: Revolutionizing targeted therapy for ischemic stroke. Ju Bai, et al. Acta Pharm Sin B. 2026 May;16(5). PMC13198279, F14
Pathway figure: Bacteria-derived OMVs assist neutrophils in hitching a ride to boost IS therapy
